CDH10 (cadherin 10, type 2 (T2-cadherin))
Signalling relations curated in SPIKE. Organism: Homo sapiens.

Interacts with: CDH9 [PMID 10861224]; COPS6 (IP) [PMID 16169070]; PTN (IP) [PMID 16169070, 16713569]; CTNNB1 [PMID 10861224]; CTNNA1 [PMID 10861224]